Graphical abstract
Interferon-γ in the tumor microenvironment promotes the expression of B7H4 in colorectal cancer cells, thereby inhibiting cytotoxic T cells. Zhi-liang Jing, et al. Sci Rep. 2024;14(NA). PMC10937991, F8

Graphical abstract. Diagram showing the regulatory pathway of IFN-γ and its effects on CRC cells in the TME

Possible Homo sapiens genes, matched automatically to the figure's text: IFNG, IFNGR2, JAK2
